# Phosphoramide
KEGG compound C02058

[Properties]
- Formula: H2PO3NHR

[Comment]
- Generic compound in reaction hierarchy
- R = H

[Cross-references]
- PubChem: 5147
